BioModels BIOMD0000000938: Gerard2013 - Model 3 - Embryonic-type eukaryotic Cell Cycle regulation based on negative feedback between Cdk/cyclin and APC and competitive inhibition between Cdk/cyclin and securin for polyubiquitylation_1

Organism: Mus musculus
Publication: PMID 23528096, doi:10.1016/j.bpj.2013.02.012
Annotated as: GO:0051726

The eukaryotic cell cycle is characterized by alternating oscillations in the activities of cyclin-dependent kinase (Cdk) and the anaphase-promoting complex (APC). Successful completion of the cell cycle is dependent on the precise, temporally ordered appearance of these activities. A modest level of Cdk activity is sufficient to initiate DNA replication, but mitosis and APC activation require an elevated Cdk activity. In present-day eukaryotes, this temporal order is provided by a complex network of regulatory proteins that control both Cdk and APC activities via sharp thresholds, bistability, and time delays. Using simple computational models, we show here that these dynamical features of cell-cycle organization could emerge in a control system driven by a single Cdk/cyclin complex and APC wired in a negative-feedback loop. We show that ordered phosphorylation of cellular proteins could be explained by multisite phosphorylation/dephosphorylation and competition of substrates for interconverting kinase (Cdk) and phosphatase. In addition, the competition of APC substrates for ubiquitylation can create and maintain sustained oscillations in cyclin levels. We propose a sequence of models that gets closer and closer to a realistic model of cell-cycle control in yeast. Since these models lack the elaborate control mechanisms characteristic of modern eukaryotes, they suggest that bistability and time delay

Compartments: nuclear (size 1) NCIT:C13361

Species
- Cdk: initial 0.3; UniProt P11440 Cdk1
- Anaphase_promoting_complex_Phosphorylated: initial 0; GO:0005680
- Securin: initial 0.35; UniProt Q9CQJ7 Pttg1
- Anaphase_promoting_complex: initial 1; fixed; GO:0005680
- Anaphase_promoting_complex_total: initial 1; fixed; GO:0005680

Reactions
1. Synthesis Cdk: (nothing) => Cdk
   rate = nuclear * Constant_flux__irreversible(V_scdk)
   NCIT:C61408
2. Degradation Cdk: Cdk => (nothing)
   rate = nuclear * k_d1cdk * Cdk
3. Degradation Cdk mediated by APC_P: Cdk => (nothing)
   modifiers: Anaphase_promoting_complex_Phosphorylated (raises the rate), Securin (lowers the rate)
   rate = nuclear * Function_degradation_by_modifier_1(Anaphase_promoting_complex_Phosphorylated, Cdk, K_dcdk, K_dsec, Securin, k_dcdk)
4. Phosphorylation of APC: (nothing) => Anaphase_promoting_complex_Phosphorylated
   modifiers: Cdk, Anaphase_promoting_complex (raises the rate)
   rate = nuclear * Function_for_APC_phosphorylation_1(Anaphase_promoting_complex, Cdk, K_2APC, k_2APC)
   GO:0016310
5. Dephosphorylation of APC: Anaphase_promoting_complex_Phosphorylated => (nothing)
   rate = nuclear * Function_for_APC_dephosphorylation_1(Anaphase_promoting_complex_Phosphorylated, K_1APC, V_1APC)
   GO:0016311
6. Synthesis of Securin: (nothing) => Securin
   rate = nuclear * Constant_flux__irreversible(V_ssec)
   NCIT:C61408
7. Degradation of Sec: Securin => (nothing)
   rate = nuclear * k_d1sec * Securin
8. Degradation of Sec mediated by APC_P: Securin => (nothing)
   modifiers: Anaphase_promoting_complex_Phosphorylated (raises the rate), Cdk (lowers the rate)
   rate = nuclear * Function_for_Securin_degradation_mediated_by_APC_P_1(Anaphase_promoting_complex_Phosphorylated, Cdk, K_dcdk, K_dsec, Securin, k_dsec)

Rules and equations
- Anaphase_promoting_complex = Anaphase_promoting_complex_total - Anaphase_promoting_complex_Phosphorylated

Functions
- Constant_flux__irreversible(v) = v
- Function_for_APC_dephosphorylation_1(Anaphase_promoting_complex_Phosphorylated, K_1APC, V_1APC) = V_1APC * Anaphase_promoting_complex_Phosphorylated / (K_1APC + Anaphase_promoting_complex_Phosphorylated)
- Function_for_APC_phosphorylation_1(Anaphase_promoting_complex, Cdk, K_2APC, k_2APC) = k_2APC * Cdk * Anaphase_promoting_complex / (K_2APC + Anaphase_promoting_complex)
- Function_degradation_by_modifier_1(Anaphase_promoting_complex_Phosphorylated, Cdk, K_dcdk, K_dsec, Securin, k_dcdk) = k_dcdk * Anaphase_promoting_complex_Phosphorylated * Cdk / (K_dcdk * (1 + Securin / K_dsec) + Cdk)
- Function_for_Securin_degradation_mediated_by_APC_P_1(Anaphase_promoting_complex_Phosphorylated, Cdk, K_dcdk, K_dsec, Securin, k_dsec) = k_dsec * Anaphase_promoting_complex_Phosphorylated * Securin / (K_dsec * (1 + Cdk / K_dcdk) + Securin)

Parameters
V_scdk = 0.06; k_d1cdk = 0.01; k_dcdk = 0.35; K_dcdk = 0.01; K_dsec = 0.001; k_2APC = 0.3; K_2APC = 0.01; V_1APC = 0.15; K_1APC = 0.01; V_ssec = 0.1; k_d1sec = 0.01; k_dsec = 0.4